Reaction: 4-methyl-5-(2-phosphonatooxyethyl)thiazole(2-) (CHEBI:58296) + 4-amino-2-methyl-5-diphosphonatooxymethylpyrimidine(3-) (CHEBI:57841) + hydron (CHEBI:15378) => thiamine(1+) monophosphate(2-) (CHEBI:37575) + diphosphate(3-) (CHEBI:33019)

Catalytic residues:
- Arg46 (Arg59 in PDB 2tps chain A, CATH 3.20.20.70): electrostatic stabiliser
- Ser117 (Ser130 in PDB 2tps chain A, CATH 3.20.20.70): electrostatic stabiliser, enhance reactivity
- Lys146 (Lys159 in PDB 2tps chain A, CATH 3.20.20.70): electrostatic stabiliser

Mechanism proposal 1 (rating 3 of 3): The reaction of thiamin phosphate synthase occurs by a dissociative SN1 mechanism. Ser 130 activates the pyrophosphate as a leaving group and transition state stabilisation is maintained by a magnesium cation. The ionised group is then able to react with 5-(hydroxyethyl-4-methylthiazole phosphate to give thiamin phosphate. The carbocation intermediate is stabilised by the counterion and a hydrogen bond between the pyrimidine amino group and the pyrophosphate.
Step 1. Ser130 activates the pyrophosphate as a leaving group and transition state stabilisation is maintained by a magnesium cation.
Step 2. The ionised carbocation is then able to react with 5-(hydroxyethyl-4-methylthiazole phosphate to give thiamin phosphate. The intermediate is stabilised by a hydrogen bond between the pyrimidine amino group and the pyrophosphate.
Chemical components: bimolecular nucleophilic addition, overall product formed, unimolecular elimination by the conjugate base, overall reactant used, rate-determining step
References: (PMID:11513589); (PMID:10350464); (PMID:11513588); (PMID:19348578)

The enzyme is thiamine phosphate synthase (EC 2.5.1.3), M-CSA entry 364. Reference protein: thiE (P39594) of Bacillus subtilis (strain 168).
Thiamin phosphate synthase catalyses the formation of thiamin phosphate from 4-amino-5-(hydroxymethyl)-2-methylpyrimidine pyrophosphate and 5-(hydroxyethyl-4-methylthiazole phosphate, in the penultimate step of the biosynthesis of thiamin phosphate.
